Type: chemical
Organism: Homo sapiens

Targets:
[this chemical] down-regulates the activity of TUBA4A by chemical inhibition. PMID 16940412
[this chemical] down-regulates the activity of TUBB1 by chemical inhibition. PMID 16940412
[this chemical] down-regulates the activity of Tubulin (protein family) by chemical inhibition. PMID 16940412

Regulator: eribulin mesylate
Identifier: CHEBI:70710